# PLEKHG2
Organism: Homo sapiens

Complexes listed under this subunit:
HT_SC_Cluster261: PLEKHG3, ARHGEF9, NEBL, NEB, FGD1, PLEKHA7, PREX1, PLEKHG2, PLEKHG1 [Compleat]